The Putative Bacterial Porin (PBP) Family (TC 1.B.62)

Transporter Classification Database family. Class 1: Channels/Pores; subclass 1.B: β-Barrel Porins. Superfamily: Outer Membrane Pore-forming Protein I (OMPP-I) Superfamily.

The PBP family was retrieved when proteins of the δ-Porin family (1.B.61) were searched with BLAST. These proteins show extensive sequence similarity to members of the cyanobacterial porin (CP) Family as members of the OMPP Superfamily I (Reddy and Saier 2016).